Organism: Saccharomyces cerevisiae S288C
Source: Saccharomyces Genome Database

Targets (4):
- YKL177W: microarray RNA expression level
- STE3 (YKL178C), Ste3p: microarray RNA expression level
- MET17 (YLR303W), bifunctional cysteine synthase/O-acetylhomoserine aminocarboxypropyltransferase MET17: microarray RNA expression level
- MF(ALPHA)1 (YPL187W), Mf(Alpha)1p: microarray RNA expression level

Regulator: KAR4
Regulator gene: YCL055W, Kar4p
